ILK (integrin linked kinase)
Homo sapiens, PhosphoSitePlus regulatory sites

Protein type: EC 2.7.11.1; KINASE; Kinase, protein; Protein kinase, Ser/Thr (non-receptor); Protein kinase, TKL
UniProt: Q13418

Modified sites with a known effect (4):
- T173 phosphorylation: DTFWKGTtRTRPRNG | function: intracellular localization | process: cell motility, altered; signaling pathway regulation | note: PKCA-ILK signaling pathway for growth cone collapse, RGC axon guidance, repulsive axon turning induced by Shh | PMID 17420447; 22521536
- T181 phosphorylation: RTRPRNGtLNKHSGI | process: signaling pathway regulation | note: PKCA-ILK signaling pathway for growth cone collapse, RGC axon guidance, repulsive axon turning induced by Shh | PMID 22521536
- S246 phosphorylation: CPRLRIFsHPNVLPV | domain PK_Tyr_Ser-Thr | function: intracellular localization; phosphorylation | process: carcinogenesis, induced; cell motility, induced; cell growth, induced; cell motility, altered; transcription, induced | note: regulates GSK3B phosphorylation, and ?-catenin phosphorylation and nuclear translocation | PMID 17420447; 35810788
- S343 phosphorylation: SMADVKFsFQCPGRM | domain PK_Tyr_Ser-Thr | function: molecular association, regulation | protein binding: Akt1 (induced) | PMID 11313365
